Curated chemical-gene interactions, Comparative Toxicogenomics Database
Organism: Homo sapiens

The compound results in increased activity of protein:
- CNR1, CNR2 (PMID 29549157)

Interactions in context:
- the compound analog inhibits the reaction [3-(2-hydroxy-4-(1,1-dimethylheptyl)phenyl)-4-(3-hydroxypropyl)cyclohexanol binds to and results in increased activity of CNR1 protein] (PMID 27429655)
- the compound analog inhibits the reaction [[3-(2-hydroxy-4-(1,1-dimethylheptyl)phenyl)-4-(3-hydroxypropyl)cyclohexanol binds to and results in increased activity of CNR1 protein] inhibits the reaction [Colforsin results in increased chemical synthesis of Cyclic AMP]] (PMID 27429655)
- the compound inhibits the reaction [3-(2-hydroxy-4-(1,1-dimethylheptyl)phenyl)-4-(3-hydroxypropyl)cyclohexanol binds to and results in increased activity of CNR1 protein] (PMID 27429655)
- the compound inhibits the reaction [[3-(2-hydroxy-4-(1,1-dimethylheptyl)phenyl)-4-(3-hydroxypropyl)cyclohexanol binds to and results in increased activity of CNR1 protein] inhibits the reaction [Colforsin results in increased chemical synthesis of Cyclic AMP]] (PMID 27429655)
- the compound inhibits the reaction [Rimonabant binds to CNR1 protein] (PMID 29549157)
- the compound promotes the reaction [Guanosine 5'-O-(3-Thiotriphosphate) binds to CNR1 protein] (PMID 29549157)
- the compound analog inhibits the reaction [3-(2-hydroxy-4-(1,1-dimethylheptyl)phenyl)-4-(3-hydroxypropyl)cyclohexanol binds to and results in increased activity of CNR2 protein] (PMID 27429655)
- the compound analog inhibits the reaction [[3-(2-hydroxy-4-(1,1-dimethylheptyl)phenyl)-4-(3-hydroxypropyl)cyclohexanol binds to and results in increased activity of CNR2 protein] inhibits the reaction [Colforsin results in increased chemical synthesis of Cyclic AMP]] (PMID 27429655)
- the compound inhibits the reaction [3-(2-hydroxy-4-(1,1-dimethylheptyl)phenyl)-4-(3-hydroxypropyl)cyclohexanol binds to and results in increased activity of CNR2 protein] (PMID 27429655)
- the compound inhibits the reaction [[3-(2-hydroxy-4-(1,1-dimethylheptyl)phenyl)-4-(3-hydroxypropyl)cyclohexanol binds to and results in increased activity of CNR2 protein] inhibits the reaction [Colforsin results in increased chemical synthesis of Cyclic AMP]] (PMID 27429655)
- the compound inhibits the reaction [3-(2-hydroxy-4-(1,1-dimethylheptyl)phenyl)-4-(3-hydroxypropyl)cyclohexanol binds to CNR2 protein] (PMID 29549157)
- the compound promotes the reaction [Guanosine 5'-O-(3-Thiotriphosphate) binds to CNR2 protein] (PMID 29549157)

Effects on cell and tissue processes:
- [the compound results in increased activity of CNR1 protein] inhibits the reaction [Colforsin results in increased cAMP biosynthetic process], in CHO Cells (PMID 29549157)
- [the compound results in increased activity of CNR1 protein] inhibits the reaction [[Colforsin results in increased cAMP biosynthetic process] which results in increased abundance of Cyclic AMP], in CHO Cells (PMID 29549157)

Compound: N-1-naphthalenyl-1-pentyl-1H-indazole-3-carboxamide (MeSH C000624612)
